Pathway: L-fucose metabolism
Organism: Mus musculus (Mouse)

Class: Carbohydrate metabolism

Member: Fucose mutarotase, gene Fuom, UniProt Q8R2K1, EC 5.1.3.29
  alpha-L-fucose = beta-L-fucose [RHEA:25580] PMID:17602138, PMID:19524593
  Function: Involved in the interconversion between alpha- and beta-L-fucoses. L-Fucose (6-deoxy-L-galactose) exists as alpha-L-fucose (29.5%) and beta-L-fucose (70.5%), the beta-form is metabolized through the salvage pathway. GDP-L-fucose formed either by the de novo or salvage pathways is transported into the endoplasmic reticulum, where it serves as a substrate for N- and O-glycosylations by fucosyltransferases. Fucosylated structures expressed on cell surfaces or secreted in biological fluids are believed to play a critical role in cell-cell adhesion and recognition processes.
  Evidence for the pathway: experimental (PMID:17602138, PMID:19524593)
